Prostaglandin G/H synthase 2 (PTGS2, UniProt P35354)

Organism: Homo sapiens
Cofactors: 2 Heme
EC: 1.14.99.1

Reactions catalysed:
Arachidonic acid + 2 Oxygen => Prostaglandin G2
Prostaglandin G2 => Prostaglandin H2 + Water
Arachidonic acid => Prostaglandin G2
Etoposide => Etoposide ortho-quinone
Arachidonic acid => Prostaglandin H2

Regulation:
Piroxicam inhibits (-) Prostaglandin G/H synthase 2
Aspirin inhibits (-) Prostaglandin G/H synthase 2
Etodolac inhibits (-) Prostaglandin G/H synthase 2
Ketoprofen activates (+) Prostaglandin G/H synthase 2
Ketoprofen inhibits (-) Prostaglandin G/H synthase 2
Diclofenac inhibits (-) Prostaglandin G/H synthase 2
Sulindac inhibits (-) Prostaglandin G/H synthase 2
Celecoxib inhibits (-) Prostaglandin G/H synthase 2
Ketorolac inhibits (-) Prostaglandin G/H synthase 2
Ibuprofen inhibits (-) Prostaglandin G/H synthase 2

Function:
Mediates the formation of prostaglandins from arachidonate. May have a role as a major mediator of inflammation and/or a role for prostanoid signaling in activity-dependent plasticity.